Curated chemical-gene interactions, Comparative Toxicogenomics Database
Organism: Odontophoridae

The compound results in increased activity of protein:
- CYP1A1 (PMID 8812189)

Compound: Diuron (MeSH D004237)
